Relations of Homo sapiens D-tagatofuranose 6-phosphate(2-) in Recon X, through Pathway Commons
These relations were computed from reaction records, so a cited paper may support only one of the underlying steps.

D-tagatofuranose 6-phosphate(2-) is produced from CDP(3-) [PMID 131802, 193556, 1810251, 2987258, 6091737]; D-tagatofuranose 1,6-bisphosphate(4-) [PMID 131802, 193556, 1810251, 2987258, 6091737]; IDP(3-) [PMID 131802, 1810251].
D-tagatofuranose 6-phosphate(2-) is used to produce CDP(3-) [PMID 131802, 193556, 1810251, 2987258, 6091737]; D-tagatofuranose 1,6-bisphosphate(4-) [PMID 131802, 193556, 1810251, 2987258, 6091737]; IDP(3-) [PMID 131802, 1810251].
D-tagatofuranose 6-phosphate(2-) reacts with CTP(4-) [PMID 131802, 193556, 1810251, 2987258, 6091737]; ITP(3-) [PMID 131802, 1810251].